Causal activity model. Organism: Homo sapiens.

1. DNA-binding transcription factor activity, RNA polymerase II-specific, enabled by PDX1 [mutant phenotype: PMID 15862113]
   input: INS [PMID 15862113]
   occurs in: chromatin (part of pancreatic B cell) [PMID 15862113]
   part of: hormone biosynthetic process [PMID 15862113]
   small-molecule activator (+): glucose (located in cytoplasm (part of pancreatic B cell))
   indirectly positively regulates (+) step 3 (INS hormone activity) [mutant phenotype: PMID 15862113]
2. serine-type endopeptidase activity, enabled by PCSK1 [sequence similarity: GO_REF:0000024]
   input: INS [PMID 32291281]
   occurs in: secretory granule (part of pancreatic B cell) [PMID 8916141]
   part of: insulin processing (part of hormone biosynthetic process) [PMID 32291281]
   directly positively regulates (+) step 3 (INS hormone activity) [sequence similarity: GO_REF:0000024]
3. hormone activity, enabled by INS [author statement without traceable support: PMID 14986111]
   occurs in: extracellular region [PMID 36309486]
   part of: glucose homeostasis [PMID 381941]
   directly positively regulates (+) step 4 (INSR insulin receptor activity) [author statement without traceable support: PMID 14986111]
4. insulin receptor activity, enabled by INSR [direct assay: PMID 38056462]
   input: IRS1 [PMID 8396927]
   occurs in: plasma membrane (part of skeletal muscle) [PMID 23137377]
   part of: glucose homeostasis [PMID 37001136]
   directly positively regulates (+) step 5 (IRS1 signaling receptor complex adaptor activity) [direct assay: PMID 38056462]
5. signaling receptor complex adaptor activity, enabled by IRS1 [direct assay: PMID 7493946]
   input: PIK3CG [PMID 7588273]
   occurs in: cytoplasm (part of skeletal muscle) [PMID 19639489]
   part of: glucose homeostasis [PMID 16814735]
   directly positively regulates (+) step 6 (PIK3CG 1-phosphatidylinositol-3-kinase activity) [direct assay: PMID 7493946]
6. 1-phosphatidylinositol-3-kinase activity, enabled by PIK3CG [direct assay: PMID 11277933]
   occurs in: cytoplasm (part of skeletal muscle) [PMID 12507995]
   part of: glucose homeostasis [PMID 8396927]
   indirectly positively regulates (+) step 7 (SLC2A4 D-glucose transmembrane transporter activity) [direct assay: PMID 11277933]
7. D-glucose transmembrane transporter activity, enabled by SLC2A4 [direct assay: PMID 42198427]
   glucose (located in extracellular region) => glucose (located in cytoplasm (part of skeletal muscle)) [PMID 25004245]
   occurs in: plasma membrane (part of skeletal muscle) [PMID 31112275]
   part of: glucose homeostasis [PMID 14562105]
8. D-glucose transmembrane transporter activity, enabled by SLC2A1 [direct assay: PMID 18245775]
   glucose (located in extracellular region) => glucose (located in cytoplasm (part of pancreatic B cell)) [PMID 18245775]
   occurs in: plasma membrane (part of pancreatic B cell) [PMID 18245775]
   part of: D-glucose transmembrane transport [PMID 18245775]

Gene products: INS, INSR, IRS1, PCSK1, PDX1, PIK3CG, SLC2A1, SLC2A4

Model: Insulin synthesis and delivery to skeletal muscle promotes glucose uptake (Human)